SynGO synapse annotation of Trpc1
Organism: Rattus norvegicus
Type: Gene Ontology causal activity model
Rationale: Figure 1: immunogold labeling of TRPC1 and electron microscopy of the cerebellum showed postsynaptic and, to a lesser extend, presynaptic localization. Partial co-localization was observed for immunogold labelling for TRPC1 (5 nm) and mGluR1α /GRM1 (10 nm). Based on the known transmembrane topology of this protein, "integral component of ... membrane" term was selected.. Experimental description: Result sections: "To assess the ultrastructural localization of TRPC1 we performed post-embedding immuno-electron microscopy on adult rat cerebellum (Fig. 1d)." TRPC1 antibody (Alomone)

Annotated activities:
1. activity of Trpc1 [electron microscopy, immunodetection assay: PMID 14614461]
   occurs in: postsynaptic membrane (part of cerebellum) [PMID 14614461]

Gene products: Trpc1